Regulator: NFKB1 (nuclear factor kappa B subunit 1) (part 6 of 7)
Species: Homo sapiens
Database: CollecTRI2
Regulator class: DNA-binding transcription factor
Content: signed links from curated resources and from text mining of abstracts (ExTRI2); counts in brackets are statements of an increase or a decrease

Activated targets, continued:
- WDR35 (WD repeat domain 35): ExTRI2 (4 up, 0 down); PMID 24466034
- WDR6: ExTRI2; PMID 36947051
- WNK1 (WNK lysine deficient protein kinase 1): ExTRI2; PMID 35272484
- WNK2 (WNK lysine deficient protein kinase 2): ExTRI2; PMID 35272484
- WNK4: ExTRI2 (2 up, 0 down); PMID 35272484, 34489970
- WNT10A: ExTRI2 (2 up, 0 down); PMID 22451941, 19619491, 27144394, 11279141
- WNT10B: ExTRI2 (3 up, 0 down); PMID 22451941, 19619491, 17213286, 27144394, 17334647
- WNT2: ExTRI2; PMID 37528793
- WNT3A: ExTRI2; PMID 29065410
- WNT5A: ExTRI2 (22 up, 2 down); PMID 26462870, 29973222, 22485170, 25303486, 21035559, 26624524, 25022753, 16601243 and 10 more
- WNT5B: ExTRI2; PMID 17213286
- WNT6: ExTRI2; PMID 24123681
- WNT7A: ExTRI2; PMID 22677559
- WNT7B: ExTRI2 (2 up, 0 down); PMID 22677559, 22328140
- XAF1: ExTRI2 (2 up, 0 down); PMID 23103562, 37215993, 20590663
- XIAP: ExTRI2, TRRUST, DoRothEA_A (103 up, 15 down); PMID 15041463, 15756023, 16157589, 18223231, 18566231, 18761050, 14739605, 16453001 and 173 more
- XRCC5: ExTRI2 (6 up, 0 down); PMID 12324457, 31473257, 17031478, 33979621
- XRCC6: ExTRI2 (6 up, 0 down); PMID 12324457, 17031478, 31473257, 21908405
- YBX1: ExTRI2 (4 up, 1 down); PMID 27922666, 31153975, 28672959
- YBX3: ExTRI2 (2 up, 0 down); PMID 27588122
- YTHDF2: ExTRI2 (3 up, 0 down); PMID 37236197, 37478827, 35120571, 30875984
- YWHAG: ExTRI2 (3 up, 0 down); PMID 23851690
- YWHAH: ExTRI2 (2 up, 0 down); PMID 30572915
- YWHAZ: ExTRI2 (2 up, 0 down); PMID 17409430, 12640121
- YY1: ExTRI2, TRRUST, TFactS, NTNU Curated (16 up, 4 down); PMID 16784892, 17438126, 21169469, 23246440, 26292095, 23874387, 24469401, 34061447 and 14 more
- ZAP70: ExTRI2; PMID 10574981
- ZBP1: ExTRI2; PMID 26648291
- ZC3H12A: ExTRI2 (3 up, 0 down); PMID 28377026, 19747262, 24270572, 26399696
- ZC3H12D: ExTRI2; PMID 22036805
- ZC3HAV1: ExTRI2; PMID 34274364
- ZEB1: ExTRI2 (15 up, 3 down); PMID 23318438, 26045995, 30561520, 37737908, 30727918, 23185316, 31818638, 21389093 and 11 more
- ZEB2: ExTRI2 (7 up, 2 down); PMID 28107418, 23185316, 30610554, 21389093, 17823118, 23935876, 19424592, 34421621 and 3 more
- ZFP36: ExTRI2 (10 up, 2 down); PMID 23212617, 28287161, 19925787, 19435930, 22437419, 19654331, 30420441
- ZNF202: ExTRI2; PMID 26922321, 22498566
- ZNF580: ExTRI2 (3 up, 0 down); PMID 21830064

Repressed targets (550):
- A2M: ExTRI2, TRRUST, TFactS, DoRothEA_A; PMID 11466367
- A4GALT: ExTRI2 (1 up, 1 down); PMID 16100442
- AANAT: ExTRI2 (3 up, 1 down); PMID 23284853, 31356684, 26887983
- ABCA1 (ATP binding cassette subfamily A member 1): ExTRI2, TRRUST (11 up, 15 down); PMID 17135302, 16492740, 24953492, 26922321, 22498566, 29653102, 20103810, 31635197 and 14 more
- ABCB11: ExTRI2; PMID 29643332, 37173326
- ABCC5: ExTRI2; PMID 22942241
- ABCE1: ExTRI2; PMID 30455394
- ABCG1: ExTRI2 (1 up, 3 down); PMID 18583231, 28801370
- ABCG5: ExTRI2; PMID 34310734
- ACAN: ExTRI2 (1 up, 4 down); PMID 25494317, 33531032, 30367520, 26438479, 37343369, 35109750
- ACE: ExTRI2 (4 up, 1 down); PMID 26699146, 33490164
- ACSL4: ExTRI2 (1 up, 1 down); PMID 38056575, 38034017
- ADAMTS18: ExTRI2; PMID 33997938, 28503860
- ADGRE1: ExTRI2; PMID 31358843
- ADRA1A: ExTRI2 (0 up, 2 down); PMID 18028103
- AFP: ExTRI2 (3 up, 1 down); PMID 28970114, 36591565, 15466196, 26515460
- ALB: ExTRI2; PMID 27546535
- ALDOC: ExTRI2; PMID 18817763
- ALOX12: ExTRI2, TFactS (1 up, 1 down); PMID 7729529, 33658823
- ALPI (alkaline phosphatase, intestinal): ExTRI2 (1 up, 1 down); PMID 10454539, 18780829, 12874830
- ANK3: ExTRI2 (0 up, 2 down); PMID 28181483
- ANKH (ANKH inorganic pyrophosphate transport regulator): ExTRI2 (0 up, 4 down); PMID 22437419
- ANKRD1: ExTRI2 (2 up, 1 down); PMID 22085644, 15805281
- AOC3: ExTRI2; PMID 35174543
- APAF1: ExTRI2 (0 up, 2 down); PMID 26183023, 24143232
- APBA2: ExTRI2; PMID 10777610
- APBB1: ExTRI2; PMID 12653567
- APH1A: ExTRI2; PMID 22654105
- APLNR: ExTRI2; PMID 32015687
- APOA1: ExTRI2 (4 up, 13 down); PMID 30012475, 12882972, 19041816, 31842455, 32820707, 32708494, 34903152, 29442267 and 2 more
- APOE: ExTRI2, NTNU Curated (1 up, 8 down); PMID 18467438, 26981206, 15893602, 32203807, 25899745, 17553793, 15181251, 18678613
- AQP11 (aquaporin 11): ExTRI2; PMID 27763558
- AQP2: ExTRI2, NTNU Curated (3 up, 4 down); PMID 18703515, 19828675, 19244407, 27980322, 30009821, 24466344
- AQP3: ExTRI2 (3 up, 3 down); PMID 29038361, 32774435, 29129744, 27763558, 19619514
- AQP5: ExTRI2 (4 up, 16 down); PMID 11279049, 31811204, 29083535, 25847253, 29104484, 20522648, 26537593, 25878490 and 7 more
- AQP7 (aquaporin 7): ExTRI2; PMID 27763558
- ARRB1: ExTRI2 (3 up, 2 down); PMID 29485902
- ARRB2: ExTRI2; PMID 34194560
- ASS1: ExTRI2 (1 up, 2 down); PMID 17496212, 15820746, 26731042
- ATP12A: GEREDB; PMID 12372765
- ATP2A2 (ATPase sarcoplasmic/endoplasmic reticulum Ca2+ transporting 2): ExTRI2; PMID 33589793
- ATP4A: ExTRI2 (0 up, 2 down); PMID 24503769, 18202112
- AVPR2: ExTRI2; PMID 19828675
- BAG2: ExTRI2 (0 up, 2 down); PMID 25985852
- BAMBI: ExTRI2 (0 up, 4 down); PMID 24448807
- BANF1: ExTRI2; PMID 37855526
- BCL2L11: ExTRI2, TRRUST (4 up, 7 down); PMID 18223231, 29565269, 26768725, 20067466, 23043547, 30353128, 20705940, 26124677 and 3 more
- BCL6: ExTRI2 (1 up, 1 down); PMID 17785208, 17785200, 25244079, 34910106, 25280001
- BGLAP (bone gamma-carboxyglutamate protein): ExTRI2 (2 up, 5 down); PMID 26179215, 34358809, 27401008, 22738794, 29753717, 22441665
- BHMT (betaine--homocysteine S-methyltransferase): ExTRI2, TRRUST (0 up, 3 down); PMID 16953798
- BLNK: ExTRI2; PMID 18245482, 29144032
- BLVRA: NTNU Curated; PMID 20410444
- BMAL1: ExTRI2 (0 up, 2 down); PMID 34481895, 32078488
- BMP1 (bone morphogenetic protein 1): ExTRI2; PMID 24448807
- BMPER: ExTRI2; PMID 21900199
- BMPR2: ExTRI2 (0 up, 2 down); PMID 33106824, 28755990
- BNIP3: ExTRI2 (2 up, 25 down); PMID 23395931, 33388412, 16344406, 17082476, 19088195, 21293853, 31566215, 27886395 and 4 more
- BRMS1: ExTRI2; PMID 15867352
- CA9: ExTRI2 (2 up, 4 down); PMID 27431580, 29248440, 17912235, 34034094, 36707625, 28929255
- CACNA1C: ExTRI2 (0 up, 2 down); PMID 33911193, 33589793
- CAPNS1: ExTRI2 (4 up, 1 down); PMID 20419804, 22355367, 34118141
- CARD9 (caspase recruitment domain family member 9): ExTRI2; PMID 34769321
- CASP7: ExTRI2; PMID 22340043
- CAV2: ExTRI2; PMID 30707892
- CAV3: ExTRI2; PMID 30707892
- CBL: ExTRI2 (1 up, 1 down); PMID 36961449, 20011623
- CBLB: ExTRI2 (1 up, 7 down); PMID 25762784, 29972257, 36961449
- CCNG1: ExTRI2; PMID 32114412
- CD27: ExTRI2; PMID 35021606, 19723087
- CD276 (CD276 molecule): ExTRI2 (1 up, 1 down); PMID 18547648, 33492448
- CD4: ExTRI2, GEREDB (0 up, 3 down); PMID 19060899, 21666058
- CD7 (CD7 molecule): ExTRI2 (2 up, 1 down); PMID 18355446, 19937140
- CD70: ExTRI2; PMID 34117815
- CD82: ExTRI2 (3 up, 4 down); PMID 34503110, 21454613, 11212267, 11279141, 12150997, 16260083
- CD99: ExTRI2 (1 up, 5 down); PMID 11369656, 22083306, 12774919
- CDH1: ExTRI2, TRRUST (9 up, 54 down); PMID 20683022, 27855404, 16862183, 36852808, 23670240, 32000730, 35014673, 24115825 and 49 more
- CDK5R1: ExTRI2 (1 up, 1 down); PMID 19049962
- CDK5RAP3: ExTRI2 (0 up, 2 down); PMID 31829413
- CDKN1B: ExTRI2 (3 up, 5 down); PMID 19038492, 22856547, 15100294, 26056802, 19447221, 30726934, 36155410, 18566599
- CDKN2B: ExTRI2 (1 up, 1 down); PMID 21790895, 25015109
- CES1: ExTRI2 (1 up, 1 down); PMID 34217990, 33878036, 35252551
- CES2: ExTRI2; PMID 21237253
- CETP: ExTRI2 (1 up, 1 down); PMID 22056562
- CFH: ExTRI2 (0 up, 3 down); PMID 19540598, 18801740, 22302353, 25805734
- CHRNA7 (cholinergic receptor nicotinic alpha 7 subunit): NTNU Curated; PMID 20926142
- CIDEA: ExTRI2; PMID 27551468, 18607384
- CIRBP (cold inducible RNA binding protein): ExTRI2; PMID 28955803
- CLDN5: ExTRI2 (1 up, 6 down); PMID 22138107, 22310643, 25816133, 27504984, 15815581, 23505411
- CLEC10A (C-type lectin domain containing 10A): ExTRI2 (1 up, 1 down); PMID 17342418, 22593154
- CLEC2D: ExTRI2; PMID 36300111
- CLEC7A: ExTRI2; PMID 28674449
- CLOCK: ExTRI2 (0 up, 4 down); PMID 34807912, 30366905, 30382078
- COL10A1: TFactS; PMID 16409866
- COL17A1: ExTRI2; PMID 28351660
- COL1A1: ExTRI2, TRRUST, TFactS, DoRothEA_A (0 up, 10 down); PMID 11277268, 22139845, 22673730, 26655640, 31797546, 30972168
- COL2A1: ExTRI2, TRRUST, TFactS (2 up, 3 down); PMID 19022820, 16409866, 23618358, 18044710
- COL3A1: ExTRI2; PMID 31358843
- COMMD1: ExTRI2; PMID 25520503
- COMT: ExTRI2 (0 up, 4 down); PMID 26187567, 19291302
- CPNE1: ExTRI2; PMID 34977878
- CRIP2: ExTRI2 (1 up, 1 down); PMID 21540330, 26934316
- CRMP1: ExTRI2, HTRI, TRRUST, DoRothEA_A (0 up, 3 down); PMID 18782567, 36317060
- CSN2: ExTRI2, GEREDB (1 up, 3 down); PMID 14976147, 10834938
- CSNK1A1: ExTRI2; PMID 33145778
- CSNK2A2 (casein kinase 2 alpha 2): ExTRI2, TFactS (1 up, 1 down); PMID 10849443, 19027835
- CST7: ExTRI2; PMID 11279141
- CTCF: ExTRI2, TRRUST, SIGNOR, DoRothEA_A (2 up, 6 down); PMID 21912613, 24393203, 17583694, 23843455, 20110362
- CUEDC2: ExTRI2; PMID 34257080
- CX3CR1: ExTRI2 (5 up, 7 down); PMID 24862326, 23026294, 22941344, 27084772, 31138231, 32686027, 22815945
- CYLD: ExTRI2 (5 up, 4 down); PMID 15226292, 30269739, 31852310, 24495516, 25907801, 32228251, 27391066, 19046922 and 4 more
- CYP11A1: ExTRI2, TFactS; PMID 24570488
- CYP1A1: ExTRI2, TRRUST (1 up, 6 down); PMID 19928584, 19275551, 20132803, 18078826, 11470802, 34171359, 30980910, 31682781
- CYP1A2: ExTRI2 (0 up, 6 down); PMID 34031539, 36775544, 19002106
- CYP21A2: ExTRI2 (0 up, 2 down); PMID 19002106, 24413062
- CYP2A13 (cytochrome P450 family 2 subfamily A member 13): ExTRI2 (1 up, 2 down); PMID 36583631, 23884085, 30478833
- CYP2D6: ExTRI2; PMID 37833431
- CYP2E1: ExTRI2, TRRUST (1 up, 1 down); PMID 19928584, 19275551, 36997055, 19002106
- CYP3A4: ExTRI2 (4 up, 15 down); PMID 34031539, 36775544, 31280915, 30312753, 16608838, 30848264, 24739263, 19002106 and 4 more
- CYP4F11: ExTRI2 (0 up, 5 down); PMID 22011441, 33310663
- CYP4F3: ExTRI2 (0 up, 3 down); PMID 36899906, 35947545, 16841097, 21703360
- CYP7A1: ExTRI2; PMID 33132196
- DAPK1: ExTRI2 (1 up, 2 down); PMID 22096027, 21353277
- DDIT3: ExTRI2, NTNU Curated (2 up, 10 down); PMID 11360202, 17927985, 20424162, 30770792, 17912235, 21667023, 37858840, 12640121 and 3 more
- DEPDC1: ExTRI2; PMID 29963168, 28555424
- DEPTOR: ExTRI2 (0 up, 2 down); PMID 27179948
- DES: ExTRI2 (1 up, 1 down); PMID 31811410, 8417364
- DIO1 (iodothyronine deiodinase 1): ExTRI2 (1 up, 5 down); PMID 25944909, 10930442, 26996367
- DLG4: ExTRI2; PMID 21471377, 32492450
- DMC1: ExTRI2; PMID 30201439
- DNAH8: ExTRI2 (4 up, 4 down); PMID 18348163, 31393950, 22271589, 31502430, 24819540, 12957788, 27501354
- DOT1L (DOT1 like histone lysine methyltransferase): ExTRI2; PMID 26214134
- DSC1 (desmocollin 1): ExTRI2; PMID 37620794
- DSP: ExTRI2; PMID 16862183
- DSPP: ExTRI2 (2 up, 1 down); PMID 35485233, 24024985
- DUSP4: ExTRI2; PMID 23812841
- DUSP6: ExTRI2; PMID 22178882
- E2F1: ExTRI2, TRRUST (2 up, 3 down); PMID 16725311, 23237561, 26850372, 34125448, 21625432, 17707233, 25628919, 9722600
- ECM1: ExTRI2 (1 up, 1 down); PMID 36145166
- EEF2K (eukaryotic elongation factor 2 kinase): ExTRI2; PMID 31636182
- EFEMP1: ExTRI2 (3 up, 1 down); PMID 32707048, 25987128, 28414309
- EIF2AK3: ExTRI2 (1 up, 1 down); PMID 25142612, 27863427
- EIF4EBP1: ExTRI2; PMID 29913235, 16928772, 21799944
- ELAVL1: ExTRI2 (3 up, 1 down); PMID 29285201, 37667861, 18824170
- ELN: ExTRI2 (1 up, 1 down); PMID 15814588, 25752195, 8552187
- EPCAM: ExTRI2, TRRUST (1 up, 4 down); PMID 11505407, 36428553, 25893293, 12926061
- EPHB3: ExTRI2; PMID 35582627
- EPO: ExTRI2 (4 up, 7 down); PMID 12482504, 12223449, 16684536, 17998055, 28744650, 23533599, 30108502, 15468961 and 1 more
- ERAL1: ExTRI2; PMID 19584059
- ERBIN: ExTRI2 (1 up, 1 down); PMID 32963622
- ESR1: ExTRI2 (3 up, 7 down); PMID 19433448, 25450861, 23829885, 35790443, 19584059, 29753772, 25752574, 17700572 and 3 more
- ESRRA: ExTRI2; PMID 21625432
- ESRRB: ExTRI2; PMID 20978184
- F2R: ExTRI2 (1 up, 1 down); PMID 19723087, 32200667
- F5: ExTRI2; PMID 27546535
- FAF1: ExTRI2, TRRUST (3 up, 2 down); PMID 17046979, 24810049, 28030825, 19223589
- FAS-AS1 (FAS antisense RNA 1): ExTRI2; PMID 27067490
- FBLN1 (fibulin 1): ExTRI2 (1 up, 1 down); PMID 32640908, 23027620
- FBLN5: ExTRI2; PMID 27181406
- FBP1: ExTRI2, TRRUST, TFactS, GOA, DoRothEA_A (2 up, 7 down); PMID 11023824, 19881551, 36900384, 32439898
- FBXW7: ExTRI2 (0 up, 3 down); PMID 24457827
- FCGR2A: ExTRI2; PMID 35739102
- FCGRT: ExTRI2, HTRI, DoRothEA_A (1 up, 1 down); PMID 17709515, 8289810, 36602596
- FFAR4: ExTRI2; PMID 27881903, 33880584
- FGF10: ExTRI2 (0 up, 11 down); PMID 20861353, 23558680
- FGF21: ExTRI2 (3 up, 2 down); PMID 31648561, 29699061, 35293599, 32736697
- FLG: ExTRI2 (2 up, 4 down); PMID 33841016, 28347830, 34691014, 27313009, 33450637
- FLOT2: ExTRI2; PMID 33505119
- FLT1: ExTRI2 (1 up, 1 down); PMID 23902770, 29845261
- FNDC3B: ExTRI2; PMID 19472311
- FOSL1: ExTRI2 (3 up, 1 down); PMID 27286066, 19448637, 20703218
- FOXA2: ExTRI2; PMID 38084145
- FOXD3: ExTRI2; PMID 19666576
- FOXO1: ExTRI2 (1 up, 3 down); PMID 31095939, 22312433, 36929740, 26153519, 26700816
- FOXO3: ExTRI2, TRRUST (0 up, 2 down); PMID 19299143, 24068327, 21249144
- FOXP1: ExTRI2 (0 up, 2 down); PMID 32386462, 30213873, 25844669
- FOXS1 (forkhead box S1): ExTRI2; PMID 30918291
- FPGS: ExTRI2; PMID 32587478
- FPR2: ExTRI2 (1 up, 1 down); PMID 29312335, 35018584
- FXR1 (FMR1 autosomal homolog 1): ExTRI2; PMID 30402866
- G6PC1: NTNU Curated (0 up, 2 down); PMID 15167811
- GADD45A: ExTRI2, TFactS, DoRothEA_A (5 up, 6 down); PMID 16283526, 25359525, 11429707, 11150309, 23114628, 20025601, 15721278, 26441517 and 5 more
- GADD45G: ExTRI2, TRRUST, DoRothEA_A (0 up, 2 down); PMID 23681230, 12932304
- GAPDH: ExTRI2; PMID 26059504
- GAS6: ExTRI2; PMID 31903163
- GAST: ExTRI2 (1 up, 3 down); PMID 24009751, 16081638, 19166966, 10706730
- GBE1: ExTRI2; PMID 32439898
- GCK: ExTRI2; PMID 31095939
- GCLM: ExTRI2 (1 up, 2 down); PMID 20159942, 33565572, 33424997
- GDE1: ExTRI2 (0 up, 4 down); PMID 21081469, 29044221, 29422113
- GDF5: ExTRI2 (3 up, 1 down); PMID 25223801, 28514714
- GDNF: ExTRI2, TRRUST, TFactS, DoRothEA_A (1 up, 3 down); PMID 9729303, 33314792, 11072069, 17982885, 23301037
- GFI1: ExTRI2; PMID 33157351
- GHRL: ExTRI2 (0 up, 4 down); PMID 29694505, 34125448
- GJA1: ExTRI2 (6 up, 5 down); PMID 22564436, 18297686, 32176265, 20110337, 25342173, 16958087, 24371460, 31110245 and 3 more
- GKN2: ExTRI2, TRRUST; PMID 17595528
- GLUL: ExTRI2; PMID 35344214
- GNPAT (glyceronephosphate O-acyltransferase): ExTRI2 (0 up, 3 down); PMID 28292831
- GNRH1: ExTRI2 (1 up, 9 down); PMID 32168098, 33165202, 32658125, 25554578, 37118330, 23636330, 24158306
- GPD1L: ExTRI2; PMID 25341039
- GPR34: ExTRI2; PMID 26851221
- GPR39: ExTRI2; PMID 34743948
- GPRC5A: ExTRI2 (0 up, 5 down); PMID 36413416, 34553078
- GPX1: ExTRI2 (2 up, 4 down); PMID 31032363, 25356106, 26782341, 21544513, 37047782
- GRK5: ExTRI2; PMID 22389501, 30662593, 23485819
- GSDMD: ExTRI2 (1 up, 1 down); PMID 36384204, 36925932
- GSK3B (glycogen synthase kinase 3 beta): ExTRI2, TRRUST (1 up, 2 down); PMID 11579131, 22290291, 33648290, 27302922, 29706964, 19779850
- HBB: ExTRI2; PMID 11854282, 16396631
- HBZ: ExTRI2; PMID 10205175
- HCK (HCK proto-oncogene, Src family tyrosine kinase): ExTRI2 (2 up, 1 down); PMID 31935288
- HDAC6: ExTRI2 (1 up, 1 down); PMID 23402884, 25817558
- HDAC9: ExTRI2 (1 up, 1 down); PMID 25661379, 26776669
- HES1 (hes family bHLH transcription factor 1): ExTRI2, TRRUST (6 up, 5 down); PMID 17876798, 20515776, 11884528, 19914905, 27684192, 28122586, 33314792, 26431276 and 2 more
- HEY1: ExTRI2; PMID 26431276
- HHEX: ExTRI2; PMID 14645512
- HHLA2: ExTRI2; PMID 37210768
- HLF: ExTRI2; PMID 32289442
- HMGCR: ExTRI2 (1 up, 3 down); PMID 26825354, 19095962, 26208883, 34626855
- HNF1A: ExTRI2; PMID 26221053, 34658787, 36463340, 33093650
- HNF1B: ExTRI2 (1 up, 1 down); PMID 26030369, 28285191
- HNF4A: ExTRI2 (2 up, 5 down); PMID 22301786, 26870992, 17950943, 24752868
- HOOK3: ExTRI2; PMID 36974922
- HOXA-AS2: ExTRI2; PMID 30658190
- HOXA1: ExTRI2; PMID 31934137
- HOXA9: ExTRI2, TRRUST (0 up, 8 down); PMID 18068911, 28723696, 23448971, 33882503
- HRH4: ExTRI2; PMID 20008488
- HRK: ExTRI2; PMID 23764004
- HSF1: ExTRI2 (1 up, 2 down); PMID 22490544, 9632711, 14502236
- HSP90B2P: ExTRI2; PMID 22490544, 9632711
- HSPA1B: ExTRI2, Pavlidis2021 (4 up, 3 down); PMID 24041570, 21439970, 23340653, 27524398, 32018209, 23836405, 22948204
- IBSP: ExTRI2; PMID 15516323, 29753717
- IDH1: ExTRI2; PMID 28400269, 30488444
- IFNGR1: ExTRI2 (1 up, 1 down); PMID 16426148, 31793076
- IGF1: ExTRI2, NTNU Curated (6 up, 6 down); PMID 18719026, 33886620, 36120949, 21592969, 34663724, 29483920, 21062912
- IGFBP6: ExTRI2 (0 up, 2 down); PMID 18982452
- IL17RD: ExTRI2; PMID 30862497
- IL24: ExTRI2 (2 up, 1 down); PMID 24211183, 29749438
- IL33R: ExTRI2; PMID 31812341
- ILK (integrin linked kinase): ExTRI2 (3 up, 1 down); PMID 19334037, 26837762, 26905583, 25398317
- ING4: ExTRI2 (0 up, 2 down); PMID 19775294, 21056991
- INPP5D: ExTRI2 (0 up, 2 down); PMID 19047050, 22509484
- INS: ExTRI2 (0 up, 2 down); PMID 22558381, 26306596, 32771559
- IQGAP1: ExTRI2 (1 up, 2 down); PMID 25684348, 33743313
- IRAK3 (interleukin 1 receptor associated kinase 3): ExTRI2 (2 up, 2 down); PMID 22928050, 17558906, 19561104, 28088611
- IRF3: ExTRI2 (1 up, 1 down); PMID 34350857, 17468758
- IRS1 (insulin receptor substrate 1): ExTRI2 (1 up, 4 down); PMID 35320949, 26843885, 31060494, 31981662, 28987000
- ITCH: ExTRI2 (1 up, 2 down); PMID 28298321, 23782702, 25815880, 28439030
- ITGA2B: ExTRI2 (1 up, 1 down); PMID 24730061, 21454454
- ITGA6: ExTRI2; PMID 26013602
- IVL: ExTRI2 (1 up, 1 down); PMID 16140218, 23528210
- JAG1: ExTRI2; PMID 21832199
- KCNIP2: ExTRI2 (0 up, 2 down); PMID 33911193, 30760025, 26175853
- KCNMB1: ExTRI2; PMID 24570002
- KCNN3: ExTRI2 (0 up, 2 down); PMID 31415760
- KDM1A: ExTRI2; PMID 33367935
- KDM2A: ExTRI2, TRRUST (1 up, 1 down); PMID 20080798, 22684508
- KISS1: ExTRI2; PMID 26607092
- KL: ExTRI2 (3 up, 16 down); PMID 29131380, 27760772, 21719790, 24386260, 27779100, 30612312, 21389697, 34274652 and 4 more
- KLB: ExTRI2 (0 up, 3 down); PMID 29699061, 26670488, 36373585
- KLF2: ExTRI2 (0 up, 3 down); PMID 15988006, 32079517, 37539239
- KLF5: ExTRI2; PMID 30879099, 16102021
- KRT15: ExTRI2; PMID 15060141
- KRT32: ExTRI2; PMID 12372765
- LAMP3: ExTRI2; PMID 27697285
- LBH: ExTRI2; PMID 25557837
- LDLR: ExTRI2; PMID 22940439
- LILRB1: ExTRI2; PMID 26261179, 30728051
- LINC00526: ExTRI2; PMID 31240814
- LINC01140: ExTRI2; PMID 31748847
- LRP1: ExTRI2 (2 up, 3 down); PMID 27931217, 32400857, 33246059, 24440681
- LRRFIP1: ExTRI2 (1 up, 1 down); PMID 33882503, 19559015
- LTBR: ExTRI2 (2 up, 2 down); PMID 25369740, 31065023, 33194960, 27182285
- LTC4S: ExTRI2, TRRUST (0 up, 2 down); PMID 12574384, 16980379
- LYL1: ExTRI2; PMID 36119114
- MALT1: ExTRI2 (3 up, 3 down); PMID 33482470, 19772915, 33802402, 19723087, 35309901, 33194960, 28286260
- MAP2K6: ExTRI2; PMID 28941865
- MAP2K7: ExTRI2 (1 up, 2 down); PMID 12832462, 15485931, 17709378
- MAP3K1: ExTRI2 (0 up, 2 down); PMID 19723087, 33194960
- MAP3K8: ExTRI2, TFactS (4 up, 8 down); PMID 12832462, 22733995, 22988300, 19159680, 16448710, 15169888, 33361430, 12667451 and 2 more
- MAPK14: ExTRI2, TFactS (4 up, 4 down); PMID 35790443, 29758494, 23281704, 34934622, 20573801, 28962819, 29399695, 36577158 and 6 more
- MAPK3: ExTRI2 (1 up, 1 down); PMID 29758494, 19135439, 21343351
- MAPK4: ExTRI2; PMID 33088477
- MAPK8: ExTRI2 (19 up, 27 down); PMID 16341124, 22899934, 15755895, 12446776, 15026320, 34542891, 17384263, 16483929 and 31 more
- MAPK9: ExTRI2 (0 up, 2 down); PMID 12417721
- MAT1A: ExTRI2; PMID 32080887
- MC1R: ExTRI2; PMID 24701351
- MEF2C: ExTRI2; PMID 29320732
- MEG3: ExTRI2; PMID 28374914, 32057180
- MEST: ExTRI2 (1 up, 1 down); PMID 31574234
- MFGE8: ExTRI2; PMID 24645646
- MFN1: ExTRI2 (0 up, 2 down); PMID 31285364
- MGP (matrix Gla protein): ExTRI2 (0 up, 5 down); PMID 22796540, 32979364
- MIR10A: ExTRI2 (2 up, 1 down); PMID 20118242, 31353963
- MIR1262: ExTRI2; PMID 37867436
- MIR1275: ExTRI2; PMID 28901460
- MIR1276: ExTRI2 (0 up, 4 down); PMID 32673666, 32225068, 24418602
- MIR1322: ExTRI2; PMID 34632963
- MIR144: ExTRI2; PMID 32492291
- MIR145: ExTRI2; PMID 30876463, 30586667
- MIR181D: ExTRI2 (0 up, 2 down); PMID 35462275
- MIR194-1: ExTRI2 (0 up, 2 down); PMID 32522221
- MIR200C: ExTRI2 (2 up, 1 down); PMID 23824089
- MIR203A: ExTRI2 (0 up, 3 down); PMID 29284791, 22205737, 31265948
- MIR223: ExTRI2 (1 up, 1 down); PMID 28295449, 26552919
- MIR23A: ExTRI2; PMID 22634383, 26540574
- MIR23B: ExTRI2 (0 up, 2 down); PMID 28035060
- MIR26A1: ExTRI2 (1 up, 3 down); PMID 23254997, 26182366, 30756482
- MIR27B: ExTRI2 (1 up, 2 down); PMID 20131257, 29661829, 26244871
- MIR3178: ExTRI2; PMID 27493095
- MIR320A: ExTRI2 (1 up, 1 down); PMID 29062067, 32098696
- MIR34C: ExTRI2 (1 up, 1 down); PMID 32682816, 28130056
- MIR376C: ExTRI2 (1 up, 1 down); PMID 29441940
- MIR448 (microRNA 448): ExTRI2 (1 up, 2 down); PMID 33108349, 28342869, 20798686
- MIR4488: ExTRI2; PMID 32902737
- MIR455: ExTRI2 (0 up, 2 down); PMID 36689317
- MIR488: ExTRI2; PMID 35343383
- MIR503HG: ExTRI2; PMID 35707534
- MIR506: ExTRI2 (0 up, 4 down); PMID 23717581, 28926924, 27065335
- MIR513B: ExTRI2; PMID 29891911
- MIR558: ExTRI2; PMID 23611898
- MIR98: ExTRI2 (0 up, 2 down); PMID 25277211, 26244871
- MIRLET7C: ExTRI2 (1 up, 2 down); PMID 32960786, 24704393
- MIRLET7D: ExTRI2; PMID 34440358
- MIRLET7I: ExTRI2; PMID 19903813
- MITF: ExTRI2 (1 up, 4 down); PMID 28276104, 32673666, 24771846, 26824319
- MKI67: ExTRI2; PMID 28726772
- MME: ExTRI2 (0 up, 3 down); PMID 20947507
- MPL: ExTRI2; PMID 30463008
- MRC1: ExTRI2 (1 up, 1 down); PMID 36746295, 30084534, 38043934
- MRGPRF: ExTRI2; PMID 22933289
- MSH2: ExTRI2; PMID 27261510
- MUC17: ExTRI2, TRRUST (0 up, 2 down); PMID 16737958, 36778111
- MYH6: ExTRI2; PMID 19620128
- MYO10 (myosin X): ExTRI2; PMID 25749519
- MYOCD: ExTRI2 (0 up, 10 down); PMID 30024594, 23702880, 25384061, 31838061, 18296632
- MYOD1: ExTRI2 (4 up, 16 down); PMID 20069545, 11009425, 15374962, 25580985, 21127072, 11847111, 14522944, 34619550 and 8 more
- NAF1: ExTRI2; PMID 15722553, 12965196
- NAIP: ExTRI2; PMID 20044205, 24970592
- NCOR1: ExTRI2, TRRUST; PMID 17876798
- NCOR2 (nuclear receptor corepressor 2): ExTRI2, TRRUST; PMID 17876798
- NCSTN: ExTRI2 (0 up, 2 down); PMID 29899688, 22654105
- NDRG1: ExTRI2 (1 up, 1 down); PMID 25200670, 29161883, 37047218
- NKIRAS1: ExTRI2; PMID 34929253
- NKIRAS2: ExTRI2 (1 up, 2 down); PMID 30684592, 30078007, 20351193, 19843862
- NKRF: ExTRI2 (1 up, 1 down); PMID 28322300, 22441735, 34953057, 23808420
- NLK: ExTRI2; PMID 26503628, 36250966
- NME2 (NME/NM23 nucleoside diphosphate kinase 2): ExTRI2 (0 up, 2 down); PMID 25906011
- NOD1: ExTRI2 (3 up, 2 down); PMID 16757890, 19260860, 19723087, 20003503
- NPEPPS: ExTRI2; PMID 12165860
- NPHS2: ExTRI2 (1 up, 1 down); PMID 31638199, 29115406
- NPNT: ExTRI2 (0 up, 2 down); PMID 21689636
- NQO1: ExTRI2, HTRI, DoRothEA_A (4 up, 9 down); PMID 9058597, 7857313, 18752316, 37638286, 26360102, 33565572, 25585822, 36699607 and 4 more
- NR0B2: ExTRI2 (1 up, 1 down); PMID 28204833, 19864602
- NR1D1: ExTRI2 (0 up, 3 down); PMID 24252172, 33676046, 33055157
- NR1D2: ExTRI2; PMID 30366905
- NR1H3: ExTRI2 (1 up, 1 down); PMID 25475966, 25064633
- NR1H4: ExTRI2; PMID 26292095
- NR1I2: ExTRI2 (0 up, 8 down); PMID 19505191, 34217990, 30848264, 31490979, 18334180, 35280431, 31280915, 31581194 and 1 more
- NR1I3: ExTRI2 (0 up, 2 down); PMID 34217990, 15382119, 18334180
- NR3C1: ExTRI2 (5 up, 5 down); PMID 35028860, 11381138, 31182584, 9792627, 36811108, 20153803, 19906234, 21057058 and 1 more
- NR5A1: ExTRI2 (1 up, 1 down); PMID 12917325
- NR5A2: ExTRI2; PMID 34310734, 37173326
- NRP1: ExTRI2 (1 up, 3 down); PMID 35064377, 32664340, 16289960
- NSD1: ExTRI2; PMID 25611383
- OAS1 (2'-5'-oligoadenylate synthetase 1): ExTRI2; PMID 24140069
- OCLN: ExTRI2 (8 up, 10 down); PMID 32835592, 32795848, 11432982, 33324396, 22135309, 21480332, 19128033, 34085161 and 13 more
- OGN: ExTRI2 (1 up, 1 down); PMID 27721232, 26885118, 32922434, 12221085
- OPRK1: ExTRI2; PMID 32454946
- OPRM1 (opioid receptor mu 1): ExTRI2, TRRUST (2 up, 1 down); PMID 18523482, 23485395, 16299031
- OSR1: ExTRI2; PMID 37642735
- OTUB2: ExTRI2; PMID 32003539
- OTUD1: ExTRI2 (1 up, 1 down); PMID 29734366, 35280681
